MNXR102413: P-cresol methylhydroxylase (membrane bound, enzyme)

Reaction: 4-hydroxybenzyl alcohol + 2 Periplasmic cytochromes c type - reduced = 2 Periplasmic cytochromes c type oxidized + 4-methylphenol + H2O
Not balanced or not checked.
Compounds:
- 4-hydroxybenzyl alcohol (MNXM107505; chebi:67410), C7H8O2, charge 0, SMILES OCC1=CC=C(O)C=C1
- Periplasmic cytochromes c type - reduced (MNXM146439; biggM:ppcr)
- Periplasmic cytochromes c type oxidized (MNXM146440; biggM:ppco)
- 4-methylphenol (MNXM828; chebi:17847), C7H8O, charge 0, SMILES CC1=CC=C(O)C=C1
- H2O (WATER; mnx:WATER), H2O, charge 0, SMILES [H]O[H]

The same reaction in each source database:
- BiGG PCMEH2pp (P-cresol methylhydroxylase (membrane bound, enzyme)): 2 H+ + 4-Hydroxy-benzyl alcohol + 2 Periplasmic cytochromes c type - reduced = H2O H2O + P-Cresol + 2 Periplasmic cytochromes c type oxidized
